# UDP-N-acetylglucosamine:(glucosyl)LPS alpha-1,2-N-acetylglucosaminyltransferase
KEGG ortholog K03280
Symbol: waaK, rfaK
EC: 2.4.1.56

## Reactions catalysed
* UDP-N-acetyl-alpha-D-glucosamine + Lipopolysaccharide <=> UDP + N-Acetyl-D-glucosaminyllipopolysaccharide (R01996)

## Pathways
* Lipopolysaccharide biosynthesis (map00540)
* Metabolic pathways (map01100)

## Functional classification
* KEGG Orthology (KO) > Brite Hierarchies > Protein families: metabolism > Lipopolysaccharide biosynthesis proteins
* Enzymes > 2. Transferases > 2.4  Glycosyltransferases > 2.4.1  Hexosyltransferases > 2.4.1.56  lipopolysaccharide N-acetylglucosaminyltransferase
* Lipopolysaccharide biosynthesis proteins > Core region
* Glycosyltransferase reactions [br08203.html] > N-Acetylglucosaminyltransferase reactions

## Cross-references
* COG: COG0859
* GO: 0008917
* CAZy: GT4 GT9

## References
* Heinrichs DE et al. The assembly system for the lipopolysaccharide R2 core-type of Escherichia coli is a hybrid of those found in Escherichia coli K-12 and Salmonella enterica. Structure and function of the R2 WaaK and WaaL homologs. J Biol Chem 273:8849-59 (1998) PMID:9535865
